Ligand: compound 26 [PMID: 34543009]
Type: synthetic organic

Targets:
calcium/calmodulin dependent serine protein kinase [CASK] (inhibitor, binding; pKd 7.7; human; PMID 34543009)
calcium/calmodulin dependent serine protein kinase [CASK] (inhibitor, inhibition; pIC50 7.1; human; PMID 34543009)